# DGK1, diacylglycerol kinase1 (Arabidopsis thaliana)

Lipid-related gene in the LIPID MAPS Proteome Database (LMP010129). Gene ID 830686. UniProt Q39017.

Synonyms: ATDGK1; DGK1; DIACYLGLYCEROL KINASE 1; diacylglycerol kinase1; F13G24.120; F13G24_120
Alternate names: diacylglycerol kinase1
EC Number: 2.7.1.107